Pathway: pyruvate fermentation to lactate
Organism: Harpagifer antarcticus (Antarctic spiny plunderfish)

Class: Fermentation

Sub-pathway: (S)-lactate from pyruvate
Step 1 of 1: L-lactate dehydrogenase A chain, gene ldha, UniProt O93537, EC 1.1.1.27
  (S)-lactate + NAD(+) <=> pyruvate + NADH + H(+) [RHEA:23444]
  Location: Cytoplasm
  Evidence for the pathway: by similarity
